RGL1: innate immunity interactions
Curated in InnateDB. Organism: Homo sapiens.

APP physically associates with RGL1 (physical association). protein array, PMID 21832049